a trans-delta2-cis,cis-delta9,27-C46:3-[acp] (cpd28633) in ModelSEED biochemistry

formula C60H110N3O9PR2S, charge 0; SMILES *[NH2+][C@@H](COP(=O)([O-])OCC(C)(C)[C@@H](O)C(=O)NCCC(=O)NCCSC(=O)/C=C/CCCCC/C=C\CCCCCCCCCCCCCCCC/C=C\CCCCCCCCCCCCCCCCCC)C(*)=O

Synonyms: a trans-delta2-cis,cis-delta9,27-C46:3-[acyl-carrier-protein]; trans-D2-cis-cis-D9-27-C46-3-ACPs

MetaCyc trans-D2-cis-cis-D9-27-C46-3-ACPs

Formed in:
- a cis,cis-delta9,27-3-hydroxyC46:2-[acp] <=> H2O + a trans-delta2-cis,cis-delta9,27-C46:3-[acp] (rxn26688)
Consumed in:
- NADH + H+ + a trans-delta2-cis,cis-delta9,27-C46:3-[acp] <=> NAD + a cis,cis-delta9,27-C46:2-[acp] (rxn26693, EC 1.3.1.10)